2 piceatannol + O2 = 2 piceatannolquinone + 2 H2O
Rhea reaction RHEA:82551

Left side:
- 2 x piceatannol: CHEBI:28814; formula C14H12O4, charge 0; SMILES Oc1cc(O)cc(/C=C/c2ccc(O)c(O)c2)c1
- O2 [dioxygen]: CHEBI:15379; formula O2, charge 0; SMILES O=O
Right side:
- 2 x piceatannolquinone: CHEBI:232396; formula C14H10O4, charge 0; SMILES O=C1C=CC(/C=C/c2cc(O)cc(O)c2)=CC1=O
- 2 x H2O [water]: CHEBI:15377; formula H2O, charge 0; SMILES O
Reaction SMILES (left to right): OC1=CC(O)=CC(/C=C/C2=CC=C(O)C(O)=C2)=C1.OC1=CC(O)=CC(/C=C/C2=CC=C(O)C(O)=C2)=C1.O=O>>O=C1C=CC(/C=C/C2=CC(O)=CC(O)=C2)=CC1=O.O=C1C=CC(/C=C/C2=CC(O)=CC(O)=C2)=CC1=O.[H]O[H].[H]O[H]
Status: approved, chemically balanced.

Literature: PMID:39339576
